Carbonates
Rattus norvegicus, Comparative Toxicogenomics Database, MeSH D002254

Effects on cell and tissue processes:
- [lead acetate results in decreased regulation of bone mineralization] which results in increased abundance of Carbonates, in Bone Matrix (PMID 27915097)
